Curated chemical-gene interactions, Comparative Toxicogenomics Database
Organism: Sus scrofa

The compound results in decreased expression of mRNA:
- FABP4, PPARG, RXRA, SREBP-1 (PMID 15583048)

The compound results in decreased activity of protein:
- GPD1 (PMID 15583048)

The compound results in increased expression of mRNA:
- NR2F1 (PMID 15583048)

Compound: 4-(2-(5,6,7,8-tetrahydro-5,5,8,8-tetramethyl-2-naphthalenyl)-1-propenyl)benzoic acid (MeSH C038864)
